# Pipethanate hydrochloride and mallotus japonics extract
KEGG drug D04418
Also called: Irricolon M (TN)

Properties:
* Component: Pipethanate hydrochloride, Mallotus bark extruct

Efficacy:
* Prokinetic

Cross-references:
* PubChem: 17398100
